Hydrogen sulfide biosynthesis in Salmonella newport (strain SL254)

Class: Sulfur metabolism

Sub-pathway: sulfite from sulfate
Step 1 of 3: Sulfate adenylyltransferase subunit 2, gene cysD (SNSL254_A3141), UniProt B4T462, EC 2.7.7.4
  sulfate + ATP + H(+) = adenosine 5'-phosphosulfate + diphosphate [RHEA:18133]
  Evidence for the pathway: by sequence model
Step 1 of 3: Sulfate adenylyltransferase subunit 1, gene cysN (SNSL254_A3140), UniProt B4T461, EC 2.7.7.4
  sulfate + ATP + H(+) = adenosine 5'-phosphosulfate + diphosphate [RHEA:18133]
  Evidence for the pathway: by sequence model
Step 2 of 3: Adenylyl-sulfate kinase, gene cysC (SNSL254_A3139), UniProt B4T460, EC 2.7.1.25
  adenosine 5'-phosphosulfate + ATP = 3'-phosphoadenylyl sulfate + ADP + H(+) [RHEA:24152]
  Evidence for the pathway: by sequence model
Step 3 of 3: Phosphoadenosine 5'-phosphosulfate reductase, gene cysH (SNSL254_A3157), UniProt B4T473, EC 1.8.4.8
  [thioredoxin]-disulfide + sulfite + adenosine 3',5'-bisphosphate + 2 H(+) = [thioredoxin]-dithiol + 3'-phosphoadenylyl sulfate [RHEA:11724]
  Location: Cytoplasm
  Evidence for the pathway: by sequence model

Sub-pathway: hydrogen sulfide from sulfite (NADPH route)
Step 1 of 1: Sulfite reductase [NADPH] hemoprotein beta-component, gene cysI (SNSL254_A3158), UniProt B4T474, EC 1.8.1.2
  hydrogen sulfide + 3 NADP(+) + 3 H2O = sulfite + 3 NADPH + 4 H(+) [RHEA:13801]
  Cofactors: siroheme, [4Fe-4S] cluster
  Function: Component of the sulfite reductase complex that catalyzes the 6-electron reduction of sulfite to sulfide. This is one of several activities required for the biosynthesis of L-cysteine from sulfate.
  Evidence for the pathway: by sequence model
